Compound: Humulene
KEGG compound C09684
Also called: alpha-Humulene

Properties
* Formula: C15H24
* Exact mass: 204.1878
* Mol weight: 204.35

Reactions
* trans,trans-Farnesyl diphosphate <=> Humulene + Diphosphate (R08373, EC 4.2.3.104)
* Humulene + Oxygen + [Reduced NADPH---hemoprotein reductase] <=> 10-Hydroxy-alpha-humulene + [Oxidized NADPH---hemoprotein reductase] + H2O (R09934, EC 1.14.14.113, 1.14.13.150)

Pathways
* Sesquiterpenoid and triterpenoid biosynthesis (map00909)
* Biosynthesis of terpenoids and steroids (map01062)

Classification
* Lipids > PR  Prenol lipids > PR01 Isoprenoids > PR0103 C15 isoprenoids (sesquiterpenes) > PR010311 Humulane sesquiterpenoids
* Phytochemical compounds > Terpenoids > Sesquiterpenoids (C15) > Humulenes
* Secondary metabolites in pathway maps [br08011.html] > Biosynthetic pathways and modules of secondary metabolites

Cross-references
* CAS: 6753-98-6
* PubChem: 11874
* ChEBI: 5768
* LIPIDMAPS: LMPR0103110001
* KNApSAcK: C00003147
* PDB-CCD: V8Z[PDBj]
* J-GLOBAL: J8.436K
